Inflammation and Diabetes-Accelerated Atherosclerosis: Myeloid Cell Mediators
Inflammation and Diabetes-Accelerated Atherosclerosis: Myeloid Cell Mediators. Jenny E. Kanter, et al. Trends Endocrinol Metab. ;24(3):137-144. PMC3578033, F2

A. Relative levels of some of the prostanoids produced by classically activated mouse bone marrow-derived macrophages differentiated in the presence of a normal (5.5 mM) glucose concentration and then stimulated with LPS and IFNγ for 48 h. B. When bone marrow-derived macrophages are differentiated in high concentration of glucose, such as that observed in diabetic mice (25 mM), the total amount of the prostanoids increases, as well as the relative levels of PGD2 and PGE2. C. A proposed role for ACSL1 in arachidonic acid handling in an inflammatory macrophage is shown. Arachidonic acid (C20:4) is taken up by macrophages through diffusion across the plasma membrane or by FA transport proteins. C20:4 is rapidly converted to arachidonoyl-CoA (20:4-CoA) by ACSL1 and perhaps other enzymes with acyl-CoA synthetase activity. This reaction traps C20:4 within the cell because of the bulky hydrophilic CoA moiety, and also allows it to be incorporated into phospholipids, such as phosphatidylinolsitol (PI), phosphatidylcholine (PC) and phosphatidylethanolamine (PE), through reacylation or through de novo synthesis. Activation of cytosolic PLA2 (cPLA2) liberates C20:4 from phospholipids and makes it available for eicosanoid production. In macrophages subjected to an inflammatory environment, such as diabetes or following TLR4 activation, production of eicosanoids is skewed toward a pathway mediated by cyclooxygenase 2 (COX-2). The COX-2 pathway results in enhanced production of prostaglandin PGE2, PGD2 and PGF2α, after TLR4 stimulation or in the setting of diabetes. These prostaglandins in turn act on other cells, or bind to specific receptors on the macrophage, resulting in activation of intracellular signal transduction pathways. Downstream signaling from these receptors is in turn governed by a number of modulators, such as A-kinase anchor proteins (AKAPs). Thus, induction of ACSL1 in inflammatory macrophages has the potential to enhance and fine-tune a complex network of potent modulators of the inflammatory response. Red font, mediators shown to be increased by diabetes; orange font, mediators shown to be increased by inflammatory stimuli, e.g. TLR4 activation.

Candidate Homo sapiens genes, from OCR of the figure and alias matching: LOX, PGF, PGD, ACSL1, AKAP8, AKAP10, AKAP11, PC
Candidate Mus musculus genes, from OCR of the figure and alias matching: Lox, Pgf, Pgd, Acsl1, Akap8, Akap10, Akap11, pc
